# DZANK1
Organism: Homo sapiens
Identifier: Q9NVP4
Protein name: Double zinc ribbon and ankyrin repeat-containing protein 1

Regulation collected from pathway and interaction resources:
Binding partners, no direction known: GFI1B [HPRD, SPIKE; PMID 16713569]

Intercellular roles and location: intracellular